Polymyxins, the last-resort antibiotics: Mode of action, resistance emergence, and potential solutions
Polymyxins, the last-resort antibiotics: Mode of action, resistance emergence, and potential solutions. Saswat S Mohapatra, et al. J Biosci. 2021;46(3):85. PMC8387214, F2

Bacterial two-component signal transduction system (TCS) mediated lipopolysaccharide (LPS) modification pathway leading to polymyxin resistance. The PhoPQ gets activated after sensing the environmental cues (low Mg2+, Ca2+, CAMPS, and polymyxin, etc.) and in turn, activates the PmrA response regulator of the PmrAB TCS via PmrD protein. The PmrA activates several genes and operons that modify the LPS by adding positively charged PEtN and L-Ara4N. This modification ultimately restricts the interaction of the membrane with the polymyxin thereby avoiding its toxic effects. The PmrB sensor kinase also gets activated sensing cations such as Fe3+ and Al3+ as well as low pH conditions and can activate the cognate response regulator PmrA. This is a general mechanism of LPS modification via bacterial TCS that is reported in E. coli and S. Typhimurium. Variations to this general mechanism are observed in the case of other Gram-negative pathogens. As shown here in the case of K. pneumoniae, the PhoP also modulates the expression (shown as dashed arrows) of a membrane located small protein MgrB that can inhibit the activity of PhoQ sensor kinase. This negative feedback mechanism helps in the reset process of the whole pathway (see the text for details).
